A KEGG ortholog group

Pathways
- IgSF CAM signaling (map04517)

Functional classification
- KEGG Orthology (KO) > Brite Hierarchies > Protein families: signaling and cellular processes > Domain-containing proteins not elsewhere classified
- Domain-containing proteins not elsewhere classified > PDZ domain-containing proteins > MAGUK family proteins

The ortholog described above: MAGUK p55 subfamily member 6
KEGG ortholog K28619
Symbol: MPP6

Genes in model organisms
- Homo sapiens (human): PALS2
- Mus musculus (house mouse): Pals2
- Drosophila melanogaster (fruit fly): vari
- Caenorhabditis elegans (nematode): magu-3
- Rattus norvegicus (rat): Pals2
- Danio rerio (zebrafish): pals2b, pals2a

References
- Tseng TC et al. VAM-1: a new member of the MAGUK family binds to human Veli-1 through a conserved domain. Biochim Biophys Acta 1518:249-59 (2001) doi:10.1016/s0167-4781(01)00191-9
